Modeling the flux of metabolites in the juvenile hormone biosynthesis pathway using generalized additive models and ordinary differential equations
Modeling the flux of metabolites in the juvenile hormone biosynthesis pathway using generalized additive models and ordinary differential equations. Raúl O. Martínez-Rincón, et al. PLoS One. 2017;12(2):e0171516. PMC5291429, F1

Boxes show the part of the pathways that were modeled using ODEs.
